Golgi to endosome transport (GO:0006895) (partial)
GO-CAM causal activity model. Organism: Schizosaccharomyces pombe.

Activities in causal order:
1. activity of laa2 [GO_REF:0000015]
   occurs in: Golgi membrane
   part of: Golgi to endosome transport [PMID 30523155]
   is constitutively upstream of step 10 (AP-1 adaptor complex clathrin-cargo adaptor activity); step 2 (sip1 activity)
2. activity of sip1 [GO_REF:0000015]
   occurs in: Golgi apparatus [GO_REF:0000033, PMID 16823372]
   part of: Golgi to endosome transport [PMID 30523155]
   directly positively regulates (+) step 10 (AP-1 adaptor complex clathrin-cargo adaptor activity) [GO_REF:0000015]
3. guanyl-nucleotide exchange factor activity, enabled by sec71 [GO_REF:0000002]
   occurs in: Golgi membrane [GO_REF:0000033]
   directly negatively regulates (-) step 6 (arf1 GTPase activity) [GO_REF:0000002]
4. guanyl-nucleotide exchange factor activity, enabled by sec72 [GO_REF:0000002]
   occurs in: Golgi membrane [GO_REF:0000033]
   directly negatively regulates (-) step 6 (arf1 GTPase activity) [GO_REF:0000002]
5. GTPase activator activity, enabled by age1 [GO_REF:0000002, GO_REF:0000033]
   occurs in: clathrin-coated vesicle [GO_REF:0000024]
   directly positively regulates (+) step 6 (arf1 GTPase activity) [GO_REF:0000002, GO_REF:0000033]
6. GTPase activity, enabled by arf1 [GO_REF:0000002]
   occurs in: Golgi apparatus [PMID 16823372, PMID 23457617]
   directly positively regulates (+) step 10 (AP-1 adaptor complex clathrin-cargo adaptor activity) [GO_REF:0000002]; step 8 (gga21 phosphatidylinositol binding) [GO_REF:0000002]; step 7 (gga22 phosphatidylinositol binding) [GO_REF:0000002]
7. phosphatidylinositol binding, enabled by gga22 [GO_REF:0000002]
   occurs in: trans-Golgi network membrane [PMID 31341193]
   part of: Golgi to endosome transport [GO_REF:0000033, PMID 31341193]
   directly positively regulates (+) step 11 (clathrin complex structural molecule activity) [GO_REF:0000002]; step 9 (vps10 vacuolar sorting signal receptor activity) [GO_REF:0000002]
8. phosphatidylinositol binding, enabled by gga21 [GO_REF:0000002]
   occurs in: trans-Golgi network [GO_REF:0000024, GO_REF:0000033]
   part of: Golgi to endosome transport [PMID 31341193]
   directly positively regulates (+) step 11 (clathrin complex structural molecule activity) [GO_REF:0000002]; step 9 (vps10 vacuolar sorting signal receptor activity) [GO_REF:0000002]
9. vacuolar sorting signal receptor activity, enabled by vps10 [GO_REF:0000024]
   input: cps1
   occurs in: trans-Golgi network [PMID 31341193]
   part of: Golgi to endosome transport [GO_REF:0000033, PMID 22484924]
10. clathrin-cargo adaptor activity, enabled by AP-1 adaptor complex (made of apl1, apl2, apl4, apm1, vas2) [GO_REF:0000111]
   occurs in: Golgi membrane [GO_REF:0000111]
   part of: Golgi to endosome transport [GO_REF:0000111]
   is constitutively upstream of step 11 (clathrin complex structural molecule activity)
11. structural molecule activity, enabled by clathrin complex (made of chc1, clc1) [GO_REF:0000024]
   occurs in: Golgi membrane [GO_REF:0000111]
   part of: Golgi to endosome transport [GO_REF:0000111]

Gene products: age1, apl1, apl2, apl4, apm1, arf1, chc1, clc1, cps1, gga21, gga22, laa2, sec71, sec72, sip1, vas2, vps10